Foxk2: innate immunity interactions
Curated in InnateDB. Organism: Mus musculus.

Tet2 interacts with Foxk2 (physical association). coimmunoprecipitation, dendritic cell, bone marrow, PMID 26287468